MNXR176703: L-serine-phosphatidylethanolamine phosphatidyltransferase

Reaction: H(+) + PE(20:1(11Z)/18:3(9Z,12Z,15Z)) + L-serine = ethanolamine + PS(20:1(11Z)/18:3(9Z,12Z,15Z))
Mass and charge balanced.
EC numbers: 2.7.8.29 (L-serine-phosphatidylethanolamine phosphatidyltransferase)

The same reaction in each source database:
- ModelSEED rxn23689 (L-serine-phosphatidylethanolamine phosphatidyltransferase; L-1-phosphatidylethanolamine:L-serine phosphatidyltransferase; PTDSS2 (gene name); RXN-1382.c.metaexp.CPD-8386_CPD-8400; phosphatidylserine synthase 2; serine-exchange enzyme II): L-Serine + 1-(11Z-eicosenoyl)-2-(9Z,12Z,15Z-octadecatrienoyl)-sn-glycero-3-phosphoethanolamine = Aminoethanol + 1-(11Z-eicosenoyl)-2-(9Z,12Z,15Z-octadecadienoyl)-sn-glycero-3-phosphoserine
- ModelSEED rxn37208 (L-serine-phosphatidylethanolamine phosphatidyltransferase; L-1-phosphatidylethanolamine:L-serine phosphatidyltransferase; PTDSS2 (gene name); RXN-1382.e.metaexp.CPD-8386_CPD-8400; phosphatidylserine synthase 2; serine-exchange enzyme II): L-Serine + 1-(11Z-eicosenoyl)-2-(9Z,12Z,15Z-octadecatrienoyl)-sn-glycero-3-phosphoethanolamine = Aminoethanol + 1-(11Z-eicosenoyl)-2-(9Z,12Z,15Z-octadecadienoyl)-sn-glycero-3-phosphoserine
